Pathway: fatty acid biosynthesis
Organism: Chlorobium phaeovibrioides (strain DSM 265 / 1930) (Prosthecochloris vibrioformis (strain DSM 265))

Class: Lipid metabolism

Member: Acyl carrier protein, gene acpP (Cvib_0197), UniProt A4SCL1
  Location: Cytoplasm
  Function: Carrier of the growing fatty acid chain in fatty acid biosynthesis.
  Evidence for the pathway: by sequence model
Member: Beta-ketoacyl-[acyl-carrier-protein] synthase III, gene fabH (Cvib_0200), UniProt A4SCL4, EC 2.3.1.180
  malonyl-[ACP] + acetyl-CoA + H(+) = 3-oxobutanoyl-[ACP] + CO2 + CoA [RHEA:12080]
  Location: Cytoplasm
  Function: Catalyzes the condensation reaction of fatty acid synthesis by the addition to an acyl acceptor of two carbons from malonyl-ACP. Catalyzes the first condensation reaction which initiates fatty acid synthesis and may therefore play a role in governing the total rate of fatty acid production. Possesses both acetoacetyl-ACP synthase and acetyl transacylase activities. Its substrate specificity determines the biosynthesis of branched-chain and/or straight-chain of fatty acids.
  Evidence for the pathway: by sequence model
